COMMD3-BMI1 (Homo sapiens): relations recorded in Comparative Toxicogenomics Database

COMMD3-BMI1 is affected by S-(1,2-dichlorovinyl)-L-cysteine [PMID 35811015]; cadmium atom [PMID 35301059]; cisplatin [PMID 27392435]; dioxygen [PMID 26516004]; lipopolysaccharide [PMID 35811015].